Relations of Homo sapiens EPHX1 in Recon X, through Pathway Commons
The pairs below are inferred automatically from reactions and complexes. Any citations are for those, not for the pair itself.

EPHX1 catalyses a step that follows the step catalysed by CYP1A2; CYP1B1; CYP2A13; CYP2A6; CYP2B6; CYP2C18; CYP2C9 [PMID 10729206]; CYP2D6; CYP2E1; CYP2F1; CYP2J2; CYP2S1; CYP3A4 [PMID 12606595, 15692831, 15915352]; CYP3A43; CYP3A7; CYP4B1; CYP4F11; CYP4F12; CYP4F8; CYP4X1; CYP4Z1; MGST1 [PMID 3942774, 9755286]; MGST2 [PMID 3942774, 9755286]; MGST3 [PMID 3942774, 9755286].
EPHX1 catalyses a step that precedes the step catalysed by CYP1A2; CYP1B1; CYP2A13; CYP2A6; CYP2B6; CYP2C18; CYP2C9; CYP2D6; CYP2E1 [PMID 19131562, 21402133]; CYP2F1; CYP2J2; CYP2S1; CYP3A4; CYP3A43; CYP3A7; CYP4B1; CYP4F11; CYP4F12; CYP4F2 [PMID 2377602, 3942774, 9837935, 10224163]; CYP4F22 [PMID 2377602, 3942774, 9837935, 10224163]; CYP4F3 [PMID 2377602, 3942774, 9837935, 10224163]; CYP4F8; CYP4X1; CYP4Z1; MGST1 [PMID 3942774, 9755286].
EPHX1 catalyses a step that precedes the step catalysed by MGST2 [PMID 3942774, 9755286]; MGST3 [PMID 3942774, 9755286]; UGT1A1 [PMID 10933884]; UGT1A10 [PMID 10933884]; UGT1A4 [PMID 10933884]; UGT1A5 [PMID 10933884]; UGT2B10 [PMID 10933884]; UGT2B11 [PMID 10933884]; UGT2B15 [PMID 10933884]; UGT2B17 [PMID 10933884]; UGT2B28 [PMID 10933884]; UGT2B4 [PMID 10933884]; UGT2B7 [PMID 10933884].
EPHX1 controls consumption of (-)-vernolic acid [PMID 10933884]; (5Z,9E,12S,14Z)-8,11,12-trihydroxyicosa-5,9,14-trienoate [PMID 3942774]; (5Z,9E,14Z)-(8xi,11R,12S)-11,12-epoxy-8-hydroxyicosa-5,9,14-trienoate [PMID 3942774]; (9R,10S)-9(10)-EpOME [PMID 10933884]; 15-Epi-lipoxin B5 [PMID 11034610]; 15-epi-lipoxin A4 [PMID 9870464, 11323741]; 15-epi-lipoxin B4 [PMID 9870464, 11323741]; 4,5-Dihydroxybenzo[a]pyrene; 9,10-Dihydroxybenzo[a]pyrene; Benzo[a]pyrene-4,5-oxide [PMID 11154734, 15535985]; Benzo[a]pyrene-9,10-oxide; lipoxin A4 [PMID 9870464, 11323741]; lipoxin B4 [PMID 9870464, 11323741].
EPHX1 controls production of (-)-vernolic acid [PMID 10933884]; (5Z,9E,12S,14Z)-8,11,12-trihydroxyicosa-5,9,14-trienoate [PMID 3942774]; (5Z,9E,14Z)-(8xi,11R,12S)-11,12-epoxy-8-hydroxyicosa-5,9,14-trienoate [PMID 3942774]; (9R,10S)-9(10)-EpOME [PMID 10933884]; 15-Epi-lipoxin B5 [PMID 11034610]; 15-epi-lipoxin A4 [PMID 9870464, 11323741]; 15-epi-lipoxin B4 [PMID 9870464, 11323741]; 4,5-Dihydroxybenzo[a]pyrene; 9,10-Dihydroxybenzo[a]pyrene; Benzo[a]pyrene-4,5-oxide; Benzo[a]pyrene-9,10-oxide; lipoxin A4 [PMID 9870464, 11323741]; lipoxin B4 [PMID 9870464, 11323741].